# Zur regulon

Organism: Herpetosiphon aurantiacus ATCC 23779
Source: RegPrecise 3
Regulator type: Transcription factor
Regulation mode: repressor
Size: 11 genes in 8 operons
Method: comparative genomics reconstruction; positions are relative to the first gene's start codon

Regulated operons:
- Haur_1311. Site: TATTGATATAATATATCAGTA at -47 (score 5.9). Genes: Haur_1311: Acetyltransferase.
- Haur_3793. Site: TATTGATATCAAGTATCAATA at -34 (score 6.1). Genes: Haur_3793: Thioredoxin reductase (EC 1.8.1.9).
- Haur_2300. Site: TAATGATACTTTGTATCAATA at -80 (score 6.5). Genes: Haur_2300: cold-shock DNA-binding domain protein.
- Rcas_3893. Sites: TAATGATACATTATATCAATA at -82 (score 6.5); TAATGATATATAGTATCAATA at -20 (score 6.3). Genes: Rcas_3893 (Haur_4472): hypothetical protein.
- yciC3. Site: TATTGATATATTGTATCAATA at -54 (score 6.6). Genes: yciC3 (Haur_2062): Putative metal chaperone involved in Zn homeostasis, COG0523 family.
- yciC2-zur. Site: TAATGATATATTGTATCAATA at -286 (score 6.5). Genes: yciC2 (Haur_2074): Putative metal chaperone, involved in Zn homeostasis, GTPase of COG0523 family; zur (Haur_2073): Zinc homeostasis transcriptional regulator Zur, Fur family.
- yciC. Site: TAATGATATATAGTATCAATA at -42 (score 6.3). Genes: yciC (Haur_0639): Putative metal chaperone involved in Zn homeostasis, COG0523 family.
- znuA-znuC-znuB. Site: TAATGATACAAAATATCATTA at -95 (score 6.2). Genes: znuA (Haur_2064): Zinc ABC transporter, periplasmic-binding protein ZnuA; znuC (Haur_2065): Zinc ABC transporter, ATP-binding protein ZnuC; znuB (Haur_2066): Zinc ABC transporter, permease protein ZnuB.

Biological process: Zinc homeostasis
Effector: Zinc ion, (Zn2+)
Regulator family: FUR
Regulator locus tag: Haur_2073, Haur_4545
Regulog: Zur - Chloroflexia
